Relations of Homo sapiens STX16 in Comparative Toxicogenomics Database, through Pathway Commons
Gene-to-gene relations here were derived automatically, often by joining two papers through a shared chemical. They need not mean that one gene acts on the other.

STX16 has its expression controlled by NOG [PMID 27188386].
STX16 is affected by 2,3,7,8-tetrachlorodibenzodioxine [PMID 21570461, 22574217]; Bisphenol B [PMID 34186270]; CGP 52608 [PMID 28238834]; FR900359 [PMID 37730182]; Zinc deficiency [PMID 22171008]; acrolein [PMID 32699268]; all-trans-retinoic acid [PMID 15498508, 33167477]; alpha-pinene [PMID 32699268]; atrazine [PMID 22378314]; caffeine [PMID 35688186]; cobalt dichloride [PMID 19376846]; copper(II) sulfate [PMID 19549813]; coumarin [PMID 35688186]; crocidolite asbestos [PMID 29523930]; cyclosporin A [PMID 20106945, 27989131]; dorsomorphin [PMID 27188386]; doxorubicin [PMID 29803840]; ethyl methanesulfonate [PMID 23649840]; ivermectin [PMID 32959892]; methotrexate [PMID 17400583]; methylmercury chloride [PMID 26272509, 27188386]; ozone [PMID 32699268, 35430440]; paracetamol [PMID 22230336, 33387578]; quercetin [PMID 21632981]; raloxifene hydrochloride [PMID 16497877].
STX16 is affected by sodium arsenite [PMID 28595984]; sunitinib [PMID 31533062]; tamibarotene [PMID 15498508]; valproic acid [PMID 17963808, 23179753, 25979313, 28001369]; volatile organic compound [PMID 32699268]; zoledronic acid [PMID 20977926].
STX16 is in a complex with RORA.